Schematic representation of metabolic pathway changes
The Effects of Caffeine on Metabolomic Responses to Muscle Contraction in Rat Skeletal Muscle. Satoshi Tsuda, et al. Nutrients. 2019 Aug;11(8):1819. PMC6723980, F8

Schematic representation of metabolic pathway changes. * One-way ANOVA with Tukey’s post hoc test indicates a significant difference (FDR < 0.05) between groups.
